MNXR173816: S-adenosyl-L-methionine:2-methoxy-6-all-trans-polyprenyl-1,4-benzoquinol 5-C-methyltransferase

Reaction: S-adenosyl-L-homocysteine (MNXM1102167) + 6-Methoxy-3-methyl-2-all-trans-polyprenyl-1,4-benzoquinol (MNXM729289) = S-adenosyl-L-methionine (MNXM1363767) + 2-Methoxy-6-all-trans-polyprenyl-1,4-benzoquinol (MNXM728382)
Not balanced or not checked.
EC numbers: 2.1.1.201 (2-methoxy-6-polyprenyl-1,4-benzoquinol methylase)

The same reaction in each source database:
- ModelSEED rxn16585 (S-adenosyl-L-methionine:2-methoxy-6-all-trans-polyprenyl-1,4-benzoquinol 5-C-methyltransferase; R09737): S-Adenosyl-L-methionine + 2-Methoxy-6-all-trans-polyprenyl-1,4-benzoquinol = S-Adenosyl-homocysteine + H+ + 6-Methoxy-3-methyl-2-all-trans-polyprenyl-1,4-benzoquinol
